A human disease entry

Genes
SPRTN (SprT-like N-terminal domain)

Name of this disease: Ruijs-Aalfs syndrome
KEGG disease H02323
Category: Endocrine and metabolic disease

Ruijs-Aalfs syndrome is characterized by early onset hepatocellular carcinoma, genomic instability and progeroid features. It has been reported that mutations in SPRTN cause this disease.

Classification
Human diseases in ICD-11 classification > 20 Developmental anomalies > Multiple developmental anomalies or syndromes > LD2B  Syndromes with premature ageing appearance as a major feature

Cross-references
ICD-11: LD2B
OMIM: 616200

References
Lessel D et al. Mutations in SPRTN cause early onset hepatocellular carcinoma, genomic instability and progeroid features. Nat Genet 46:1239-44 (2014) doi:10.1038/ng.3103
Ruijs MW et al. Atypical progeroid syndrome: an unknown helicase gene defect? Am J Med Genet A 116A:295-9 (2003) doi:10.1002/ajmg.a.10730
